2,2',4,4',5-brominated diphenyl ether
organism not stated, Comparative Toxicogenomics Database, MeSH C477694

Interactions in context:
- 2,2',4,4',5-brominated diphenyl ether metabolite binds to and results in increased activity of THRB protein (PMID 20439171)
